MNXR120777: phenolphthiocerol/phthiocerol/phthiodiolone dimycocerosyl transferase

Reaction: 2 C30-mycocerosyl-[mycocerosic acid synthase] + C35-phenolphthiocerol A = C95-dimycocerosyl phenolphthiocerol + 2 a holo-[mycocerosic acid synthase]
Mass and charge balanced.
Compounds:
- C30-mycocerosyl-[mycocerosic acid synthase] (MNXM164626; metacycM:C30-mycocerosyl-MAS), C44H83N3O9PS*2, charge -1, SMILES [*]N[C@@H](COP(=O)([O-])OCC(C)(C)[C@@H](O)C(=O)NCCC(=O)NCCSC(=O)[C@H](C)C[C@H](C)C[C@H](C)C[C@H](C)CCCCCCCCCCCCCCCCCC)C([*])=O
- C35-phenolphthiocerol A (MNXM164643; metacycM:CPD-18578), C35H64O4, charge 0, SMILES CC[C@@H](OC)[C@@H](C)CCCC[C@@H](O)C[C@H](O)CCCCCCCCCCCCCCCCC1=CC=C(O)C=C1
- C95-dimycocerosyl phenolphthiocerol (MNXM167369; metacycM:CPD-18665), C95H180O6, charge 0, SMILES CCCCCCCCCCCCCCCCCC[C@@H](C)C[C@@H](C)C[C@@H](C)C[C@@H](C)C(=O)O[C@H](CCCCCCCCCCCCCCCCC1=CC=C(O)C=C1)C[C@@H](CCCC[C@H](C)[C@@H](CC)OC)OC(=O)[C@H](C)C[C@H](C)C[C@H](C)C[C@H](C)CCCCCCCCCCCCCCCCCC
- a holo-[mycocerosic acid synthase] (MNXM62610; metacycM:MAS), C14H25N3O8PS*2, charge -1, SMILES [*]N[C@@H](COP(=O)([O-])OCC(C)(C)[C@@H](O)C(=O)NCCC(=O)NCCS)C([*])=O
EC numbers: 2.3.1.282 (phenolphthiocerol/phthiocerol/phthiodiolone dimycocerosyl transferase)

The same reaction in each source database:
- MetaCyc RXN-17248: C35-phenolphthiocerol A + 2 C30-mycocerosyl-[mycocerosic acid synthase] => C95-dimycocerosyl phenolphthiocerol + 2 a holo-[mycocerosic acid synthase]
